Heme O biosynthesis in Shewanella denitrificans (strain OS217 / ATCC BAA-1090 / DSM 15013)

Class: Porphyrin-containing compound metabolism

Sub-pathway: heme O from protoheme
Step 1 of 1: Protoheme IX farnesyltransferase, gene cyoE (Sden_3524), UniProt Q12IC7, EC 2.5.1.141
  heme b + (2E,6E)-farnesyl diphosphate + H2O = Fe(II)-heme o + diphosphate [RHEA:28070]
  Location: Cell inner membrane; Multi-pass membrane protein
  Function: Converts heme B (protoheme IX) to heme O by substitution of the vinyl group on carbon 2 of heme B porphyrin ring with a hydroxyethyl farnesyl side group.
  Evidence for the pathway: by sequence model
